A biochemical reaction

[Equation]
Kaempferol 3-O-beta-D-glucosyl-(1->2)-beta-D-glucoside + UDP-glucose <=> Kaempferol 3-sophorotrioside + UDP

[Compounds]
* UDP (C00015, C9H14N2O12P2)
* UDP-glucose (C00029, C15H24N2O17P2)
* Kaempferol 3-O-beta-D-glucosyl-(1->2)-beta-D-glucoside (C12634, C27H30O16)
* Kaempferol 3-sophorotrioside (C12635, C33H40O21)

[Substrate-product pairs]
* UDP / UDP-glucose (RC00005)
* Kaempferol 3-O-beta-D-glucosyl-(1->2)-beta-D-glucoside / Kaempferol 3-sophorotrioside (RC00049)

[Pathways]
* Flavone and flavonol biosynthesis (map00944)
* Biosynthesis of secondary metabolites (map01110)

Name of this reaction: UDP-glucose:flavonol-3-O-beta-D-glucosyl-(1->2)-beta-D-glucoside 2'''-O-beta-D-glucosyltransferase
KEGG reaction R06805

[Enzymes]
* flavonol-3-O-glycoside glucosyltransferase (EC 2.4.1.240)

[Comment]
* flavonol-3-O-glycoside glucosyltransferase
